Organism: Homo sapiens
Modification: phosphorylation

Substrates and sites (the sources may list a subunit or partner of the modifying enzyme):
1. EZR: Tyr565 [REACH, SIGNOR; PMID 28430576]; Thr567 [HPRD, PhosphoSite, phosphoELM]
2. MSN: Thr558 [HPRD, PhosphoSite, SIGNOR, dbPTM, phosphoELM; PMID 19255442]
3. PLK1: Thr210 [HPRD, KEA, PhosphoSite, phosphoELM; PMID 12207013, 15611664]
4. RDX: Thr564 [HPRD, PhosphoSite, phosphoELM]
5. [this protein]: Ser455 [HPRD, KEA, PhosphoSite, phosphoELM; PMID 17192257, 18669648, 19413330, 19651622, 19664994, 20068231]

Enzyme: STK10
Protein name: Serine/threonine-protein kinase 10